# The OmpA-OmpF Porin (OOP) Family (TC 1.B.6)

Transporter Classification Database family. Class 1: Channels/Pores; subclass 1.B: β-Barrel Porins. Superfamily: Outer Membrane Pore-forming Protein I (OMPP-I) Superfamily. 103 transport systems.

1.B.6.1.1  Weakly anion-selective OmpA porin OF 346 aas and one N-terminal TMS. It can exist in two distinct conductance states (Arora et al. 2000), and may function in the transport of phenylpropanoids (resveratrol, naringenin and rutin) (Zhou et al. 2014). Three membrane-bound folding intermediates of OmpA were discovered in folding studies with dioleoylphosphatidylcholine bilayers. A highly synchronized mechanism of secondary and tertiary structure formation, applicable to this and other β-barrel membrane proteins has been described (Kleinschmidt 2006).
Example: OmpA of E. coli (P0A910) [Bacteria]
Substrates: anion, resveratrol, (S)-naringenin, rutin
Protein: ompA (P0A910) - Outer membrane protein A - Escherichia coli (strain K12) - 1 TMS - Cell outer membrane / Multi-pass membrane protein
Structures: 1BXW, 1G90, 1QJP, 2GE4, 2JMM, 3NB3, 2MQE, 3JBU, 5M2Q, 6ITC
PMIDs: 6253901, 6260961, 8905232, 9278503, 16738553, 7001461, 9298646, 9629924, 6086577, 3902787, 1370823, 7813480, 8106193, 10368142, 16079137, 9808047, 10764596, 11276254, 10757971
Pfam: PF00691

1.B.6.1.2  OmpF (OprF) porin of 350 aas and 1 N-terminal TMS. The N-terminal domain has pore activity (Saint et al. 2000). The protein can exist in multiple conformations of variable conductivities (Nestorovich et al. 2006). Factors affecting its one-domain open conformer have been studied by Sugawara et al. (2010). OprF is a complement component C3 receptor (Mishra et al. 2015) and is a target of antibacterial drugs (Maccarini et al. 2017). OprF assumes dual conformations and is involved in solute transport, cell envelope integrity, biofilm formation and pathogenesis (Cassin and Tseng 2019). OprF in Pseudomonas aeruginosa is involved in biofilm stimulation by subinhibitory antibiotics (Yaeger et al. 2024).
Example: OmpF (OprF) of Pseudomonas aeruginosa (P13794) [Bacteria]
Substrates: molecule
Protein: oprF (P13794) - Outer membrane porin F - Pseudomonas aeruginosa (strain ATCC 15692 / DSM 22644 / CIP 104116 / JCM 14847 / LMG 12228 / 1C / PRS 101 / PAO1) - 1 TMS - Cell outer membrane / Multi-pass membrane protein
Structures: 4RLC, 5U1H
PMIDs: 2447060, 10984043
Pfam: PF00691, PF05736

1.B.6.1.3  OmpATb (ArfA). The central domain (residues 73-220) has been reported to exhibit channel activity (Molle et al., 2006). Its expression is dependent on small single TMS membrane proteins which are encoded in a single operon with it (Veyron-Churlet et al., 2011). The rv0899 gene, encoding OmpATb, is part of an operon (rv0899-rv0901) that is required for fast ammonia secretion, pH neutralization, and growth of M. tuberculosis in acidic environments (Song et al. 2011). Homologues are widespread in bacteria with functions in nitrogen metabolism, adaptation to nutrient poor environments, and/or establishing symbiosis with host organisms (Marassi, 2011). The high resolution 3-d structure is known, revealing two independent domains separated by a proline-rich hinge region.The C-terminal domain (OmpATb(198-326)) revealed a module structurally related to other OmpA-like proteins from Gram-negative bacteria, but the N-terminal domain(73-204), which forms channels in planar lipid bilayers, exhibits a fold, which belongs to the α+β sandwich class fold. It exists in a major monomeric form and a minor oligomeric form yielding rings able to insert into phospholipid membranes (Yang et al. 2011). The OmpA-like domain (residues 196-326) binds M. tuberculosis peptidoglycan. Overexpression in M. bovis or M. smegmatis gives channels with average conductance value of 1,600 +/- 100 pS (Raynaud et al. 2002).
Example: OmpATb of Mycobacterium tuberculosis (P65593) [Bacteria]
Substrates: ammonium ion, molecule
Protein: arfA (P65593) - Peptidoglycan-binding protein ArfA - Mycobacterium tuberculosis (strain CDC 1551 / Oshkosh) - 1 TMS - Cell membrane / Multi-pass membrane protein
Structures: 2KGS, 2KGW, 2KSM
PMIDs: 9634230, 12218036
Pfam: PF04972, PF00691

1.B.6.1.4  HMP-AB outer membrane porin, OmpAb or Omp38 (Gribun et al., 2004). It is the principle porin with an inner diameter of 2 nm which allows transport of cephalothin, cephaloridine, other antibiotics as well as other small molecules across the outer membrane (Sugawara and Nikaido 2012). Structural studies have been reported (Vashist and Rajeswari 2006). It is a secreted emulifier in some strains of Acinetobacter (Walzer et al. 2006). The sequence provided may be slightly incorrect (see the Q6BYW5 sequence of 356 aas).
Example: HMP-AB of Acinetobacter baumannii (Q8KWW6) [Bacteria]
Substrates: cefaloridine, molecule, antimicrobial agent
Protein: Q8KWW6 - HMP-AB outer membrane porin - Acinetobacter baumannii - 1 TMS - Cell membrane / Multi-pass membrane protein
Pfam: PF00691, PF05736

1.B.6.1.5  The OmpA-OmpF porin (OOP) family member, GmpA (involved in acetic acid fermentation; under quorum sensing control) (Iida et al., 2008). (most similar to 1.B.6.1.4)
Example: GmpA of Gluconacetobacter intermedius (B3A000) [Bacteria]
Substrates: molecule
Protein: B3A000 - Outer membrane protein - Gluconacetobacter intermedius - 1 TMS - Membrane / Single-pass type I membrane protein
PMIDs: 18487322
Pfam: PF00691

1.B.6.1.6  Outer membrane protein 40 (Omp40) (PG33)BacteriaPG_0694 of Porphyromonas gingivalis
Substrates: molecule
Protein: PG_0694 (Q9S3R8) - Outer membrane protein 40 - Porphyromonas gingivalis (strain ATCC BAA-308 / W83) - Cell outer membrane / Multi-pass membrane protein
PMIDs: 11457538, 12949112, 11532011
Pfam: PF00691

1.B.6.1.7  OmpA homologue
Example: OmpA homologue of Megasphaera elsdenii [Firmicute with outer membrane]
Substrates: molecule
Protein: C6362_RS03890 (G0VME1) - OmpA family protein - Megasphaera elsdenii DSM 20460 - 1 TMS

1.B.6.1.8  OmpA homologue
Example: OmpA homologue of Megasphaera sp. UPII 135-E [Firmicute with outer membrane]
Substrates: molecule
Protein: F9MMZ3 - Outer membrane insertion signal domain protein - Megasphaera sp. UPII 135-E - 1 TMS

1.B.6.1.9  OMP_b-br1 family protein
Example: Outer membrane protein of Megasphaera elsdenii [Firmicute with outer membrane]
Substrates: molecule
Protein: C6362_RS07570 (G0VPM2) - Putative uncharacterized protein - Megasphaera elsdenii DSM 20460 - 1 TMS

1.B.6.1.10  Outer membrane insertion signal domain protein of 190 aas and one N-terminal TMS. An ortholog in Veillonella parvula is 84% identical, and was considered to be a porin by Poppleton et al. 2017.
Example: OMISD protein of Veillonella atypica [Bacteria]
Substrates: molecule
Protein: E1L9D1 - Putative uncharacterized protein - Veillonella atypica ACS-134-V-Col7a - 1 TMS

1.B.6.1.11  OmpA of 210 aas. The 3-d structure has been solved by NMR (Renault et al. 2010), and its dynamics have been examined (Renault et al. 2009).
Example: OmpA of Klebsiella pneumoniae [Gram-negative bacteria]
Substrates: molecule
Protein: ompA (P24017) - Outer membrane protein A - Klebsiella pneumoniae - Cell outer membrane / Multi-pass membrane protein
Structures: 2K0L, 5NHX

1.B.6.1.12  Omp34 outer membrane porin of 346 aas. Also known as the Major antigen Fc binding protein (White et al. 1998).
Example: Omp34 of Aggregatibacter actinomycetemcomitans (Actinobacillus actinomycetemcomitans) (Haemophilus actinomycetemcomitans) [Proteobacteria]
Substrates: molecule
Protein: O51841 - Outer membrane protein 34 - Aggregatibacter actinomycetemcomitans (Actinobacillus actinomycetemcomitans) - 1 TMS

1.B.6.1.13  Putative porin of 253 aas
Example: Putative porin of Nocardioidaceae bacterium Broad-1 [Actinobacteria]
Substrates: molecule
Protein: E9URN2 - Outer membrane porin OprF - Nocardioidaceae bacterium Broad-1 - 1 TMS

1.B.6.1.14  Outer membrane protein of 638 aas, OmpF
Example: OmpF of Cecembia lonarensis [Bacteroidetes]
Substrates: molecule
Protein: K1LZ89 - Outer membrane porin F - Cecembia lonarensis LW9 - 1 TMS

1.B.6.1.15  OmpA/F
Example: OmpA/F of Treponema pallidum [Spirochaetes]
Substrates: molecule
Protein: H6KWI2 - OOP family OmpA-OmpF porin - Treponema pallidum subsp. pertenue (strain Gauthier) - 1 TMS

1.B.6.1.16  OmpA family porin of 410 aas
Example: OmpA porin of Phenylobacterium zucineum [Proteobacteria]
Substrates: molecule
Protein: B4RDQ2 - OmpA family protein - Phenylobacterium zucineum (strain HLK1) - 1 TMS

1.B.6.1.17  Putative OmpF homologue
Example: Putative OmpF homologue of Leptospira interrogans [Spirochaetes]
Substrates: molecule
Protein: Q8F994 - OmpA family protein - Leptospira interrogans serogroup Icterohaemorrhagiae serovar Lai (strain 56601) - 1 TMS

1.B.6.1.18  Outer membrane protein of 210 aas and 1 putative N-terminal TMS.
Example: OMP of Thiothrix nivea [Proteobacteria]
Substrates: molecule
Protein: I3BVY2 - Outer membrane protein - Thiothrix nivea DSM 5205 - 1 TMS

1.B.6.1.19  Outer membrane protein of 218 aas and 8 putative TMSs
Example: OMP of Mariniradius saccharolyticus [Bacteroidetes]
Substrates: molecule
Protein: M7XZL8 - Uncharacterized protein - Mariniradius saccharolyticus AK6 - 1 TMS

1.B.6.1.20  OmpA homologue of 189 aas
Example: OmpA homologue of Leptospira biflexa [Spirochaetes]
Substrates: molecule
Protein: B0SGK2 - OmpA-family lipoprotein - Leptospira biflexa serovar Patoc (strain Patoc 1 / Ames)

1.B.6.1.21  OmpA-type porin of 160 aas, YfiB The yfiRNB locus in E. coli CFT073 contains genes for YfiN, a diguanylate cyclase, and its activity regulators, YfiR and YfiB.(Raterman et al. 2013).
Example: YfiB of E. coli
Substrates: molecule
Protein: yfiB (P07021) - Putative lipoprotein YfiB - Escherichia coli (strain K12) - Cell membrane / Lipid-anchor

1.B.6.1.22  Constitutively expressed OmpA of 365 aas (Gao et al. 2015).
Example: OmpA of Shewanella oneidensis
Substrates: molecule
Protein: Q8EBH3 - Outer membrane porin - Shewanella oneidensis (strain MR-1)

1.B.6.1.23  OmpA of 354 aas with 1 N-terminal α-TMS, 10 putative β-TM Strands and a periplasmic C-terminal domain, probably a peptidoglycan-binding domain (Khalid et al. 2008). Plays a role in virulence (pneumonia in pigs and ruminants) (Verma et al. 2016; Confer and Ayalew 2013) and has been used for vaccine development (Dabo et al. 2008).
Example: OmpA of Pasteurella multocida
Substrates: molecule
Protein: H9C4P7 - OmpA - Pasteurella multocida - 1 TMS

1.B.6.1.24  Omp38; OmpA of 356 aas and 1 N-terminal TMSs. It is a selective antibiotic transporting porin (Iyer et al. 2018; Jyothisri et al. 1999) and induces apoptosis in human cell lines through caspase-dependent and AIF-dependent pathways. Purified Omp38 enters host cells and localizes to the mitochondria, which presumably leads to a release of proapoptotic molecules such as cytochrome c and AIF (apoptosis-inducing factor) (Choi et al. 2005). It is a virulence factor (Scribano et al. 2024).
Example: omp38 of Acinetobacter baumannii
Substrates: antimicrobial agent
Protein: omp38 (Q6RYW5) - Outer membrane protein Omp38 - Acinetobacter baumannii (strain ATCC 19606 / DSM 30007 / JCM 6841 / CCUG 19606 / CIP 70.34 / NBRC 109757 / NCIMB 12457 / NCTC 12156 / 81) - 1 TMS - Cell outer membrane / Multi-pass membrane protein
Structures: 3TD3, 3TD4, 3TD5, 4G4Y, 4G4Z, 4G88

1.B.6.1.25  Putative OmpA porin of 345 aas and one N-terminal TMS. Its gene is adjacent to an autoinducer exporter-like protein (2.A.86.1.11) (Poppleton et al. 2017).
Example: OmpA-like protein of Veillonella parvula
Protein: ACZ24151.1 - OmpA/MotB domain protein - Veillonella parvula DSM 2008 - 1 TMS

1.B.6.1.26  OmpA -like protein of 159 aas and 1 N-terminal TMS, PsaB or YfiB. It is involved in stress tolerance and negatively correlates to stress tolerance (Scribano et al. 2024).
Example: PsaB of Acinetobacter baumannii
Substrates: molecule
Protein: V5V9B2 - Integral membrane protein YfiB - Acinetobacter baumannii - 1 TMS

1.B.6.1.27  PalA of 157 aas
Example: PalA pf Helicobacter pylori
Substrates: antimicrobial agent
Protein: BDO45114.1 - Peptidoglycan-associated lipoprotein PalA - Helicobacter pylori

1.B.6.2.1  Outer membrane porin precursor, OmpX (8 TM β-strands). The NMR structures in lipid bilayers has been solved (Mahalakshmi et al., 2007; Mahalakshmi and Marassi, 2008; Fernández et al. 2004). Expression of the encoding gene is induced by acid or base compared to pH 7 (Stancik et al. 2002).
Example: OmpX of E. coli (P0A917) [Bacteria]
Substrates: molecule
Protein: ompX (P0A917) - Outer membrane protein X - Escherichia coli (strain K12) - 1 TMS - Cell outer membrane / Multi-pass membrane protein
Structures: 1ORM, 1Q9F, 1Q9G, 1QJ8, 1QJ9, 2M06, 2M07, 2MNH
PMIDs: 7836315, 8905232, 9278503, 16738553, 8021175, 9629924, 10545325
Pfam: PF06316

1.B.6.2.2  The attachment inversion locus (Ail) (Bartra et al., 2007). Membrane-bound proteins, Ail and OmpF, are involved in the adsorption of T7-related bacteriophage (Zhao et al. 2013).
Example: Ail of Yersinia pestis (Q0WCZ9) [Proteobacteria]
Substrates: molecule
Protein: Q0WCZ9 - Attachment invasion locus protein - Yersinia pestis - 1 TMS - Cell membrane / Multi-pass membrane protein
Structures: 2n2l, 3qra
PMIDs: 11586360
Pfam: PF06316

1.B.6.2.3  Opacity family porin protein
Example: UMN179_00549 of Gallibacterium anatis [Gram-negative bacterium]
Substrates: molecule
Protein: F4HCW7 - Opacity family porin protein - Gallibacterium anatis (strain UMN179) - 1 TMS
PMIDs: 21602325
Pfam: PF02462

1.B.6.2.4  Opacity family porin protein
Example: UMN179_00948 of Gallibacterium anatis [Gram-negative bacterium]
Substrates: molecule
Protein: F4HF56 - Opacity family porin protein - Gallibacterium anatis (strain UMN179)
PMIDs: 21602325
Pfam: PF02462

1.B.6.2.5  Neisserial surface protein A, NspA of 174 aas and 8 TMSs (Hou et al. 2003).
Example: NspA of Neisseria meningitidis [Proteobacteria]
Substrates: molecule
Protein: F0B011 - Surface protein A - Neisseria meningitidis 961-5945 - 1 TMS
Pfam: PF02462

1.B.6.2.6  Porin opacity typeNoneAM202_02155 of Actinobacillus minor 202
Substrates: molecule
Protein: C8KYW0 - Porin opacity type - Actinobacillus minor 202 - 1 TMS
Pfam: PF02462

1.B.6.2.7  Outer membrane porin homolog, but annotated as arginine transporter permease subunit, ArtM, in Uniprot.
Example: GGC_0882 of Haemophilus haemolyticus M21621 [None]
Substrates: arginine
Protein: F9GZA7 - Arginine transporter permease subunit ArtM - Haemophilus haemolyticus M21621 - 1 TMS
PMIDs: 21952546
Pfam: PF02462

1.B.6.2.8  Opa-like protein ANoneE9U_09445 of Moraxella catarrhalis BC8
Substrates: molecule
Protein: F1X7F9 - Opa-like protein A - Moraxella catarrhalis BC8 - 1 TMS
PMIDs: 21269504
Pfam: PF02462

1.B.6.2.9  Surface protein ANone
Example: NspA of Neisseria wadsworthii 9715
Substrates: molecule
Protein: G4CMU4 - Surface protein A - Neisseria wadsworthii 9715 - 1 TMS
Pfam: PF02462

1.B.6.2.10  Outer membrane porin, OmpX of 171 aas (Dupont et al. 2004).
Example: OmpX of Enterobacter (Aerobacter) aerogenes [Proteobacteria]
Substrates: molecule
Protein: G0EBV0 - Outer membrane protein X - Enterobacter aerogenes (strain ATCC 13048 / DSM 30053 / JCM 1235 / KCTC 2190 / NBRC 13534 / NCIMB 10102 / NCTC 10006) - 1 TMS

1.B.6.2.11  Outer membrane porin, opacity type, of 189 aas
Example: OMP of Prosthecochloris vibrioformis [Chlorobi]
Substrates: molecule
Protein: A4SGD5 - Porin, opacity type - Prosthecochloris vibrioformis (strain DSM 265) (Chlorobium vibrioforme subsp. thiosulfatophilum (strain DSM 265)) - 1 TMS

1.B.6.2.12  Outer membrane porin, opacity type, of 230 aas
Example: OMP of Chlorobaculum parvum [Chlorobi]
Substrates: molecule
Protein: B3QLC8 - Porin opacity type - Chlorobaculum parvum (strain NCIB 8327) - 1 TMS

1.B.6.2.13  Putative invasin of 242 aas
Example: Putative invasin of E. coli [Proteobacteria]
Substrates: molecule
Protein: K3LPY5 - Putative invasin - Escherichia coli N1 - 1 TMS

1.B.6.2.14  Uncharacterized protein of 290 aas
Example: UP of Nitrobacter hamburgensis [Proteobacteria]
Protein: Q1QP84 - Uncharacterized protein - Nitrobacter hamburgensis (strain X14 / DSM 10229) - 1 TMS

1.B.6.2.15  Putative porin of 199 aas
Example: Putative porin of Rhodanobacter thiooxydans [Proteobacteria]
Substrates: molecule
Protein: I4WGD5 - Uncharacterized protein - Rhodanobacter thiooxydans LCS2 - 1 TMS

1.B.6.2.16  Uncharacterized protein of 196 aas
Example: UP of Vibrio fischeri [Protetobacteria]
Protein: B5FF48 - Uncharacterized protein - Vibrio fischeri (strain MJ11)

1.B.6.2.17  Putative porin of 195 aas
Example: Putative porin of Vibrio alginolyticus [Proteobacteria]
Substrates: molecule
Protein: D0WZ10 - Uncharacterized protein - Vibrio alginolyticus 40B - 2 TMS

1.B.6.2.18  Uncharacterized protein of 186 aas
Example: UP of Agarivorans albus [Proteobacteria]
Protein: R9PL62 - Uncharacterized protein - Agarivorans albus MKT 106

1.B.6.2.19  Putative porin of 182 aas
Example: PP of Grimontia hollisae [Proteobacteria]
Substrates: molecule
Protein: D0I9C4 - Uncharacterized protein - Grimontia hollisae CIP 101886

1.B.6.2.20  Ail/Lom protein of 199 aas
Example: Ail/Lom protein of E. coli
Substrates: molecule
Protein: I2UL24 - Enterobacterial Ail/Lom protein - Escherichia coli 4.0522 - 1 TMS

1.B.6.3.1  Putative porin of 197 aas
Example: PP of Opitutaceae bacterium TAV1 [Verrucomicrobia]
Substrates: molecule
Protein: I6B4D3 - Uncharacterized protein - Opitutaceae bacterium TAV1

1.B.6.3.2  Putative porin of 277 aas
Example: PP of Coraliomargarita sp. CAG:312 [Verrucomicrobia]
Substrates: molecule
Protein: R7L924 - Uncharacterized protein - Coraliomargarita sp. CAG:312 - 1 TMS

1.B.6.3.3  Putative porin
Example: PP of Opitutus terrae [Verruclmicrobia]
Substrates: molecule
Protein: B1ZNK6 - Uncharacterized protein - Opitutus terrae (strain DSM 11246 / PB90-1)

1.B.6.4.1  Putative porin of 183 aas
Example: Putative porin of Vibrio parahaemolyticus [Proteobacteria]
Substrates: molecule
Protein: L0HYI0 - Uncharacterized protein - Vibrio parahaemolyticus BB22OP

1.B.6.4.2  Porin of 190 aas and 1 N-terminal TMS.
Example: Porin of Shewanella psychrophila
Protein: WP_077754334.1 - porin family protein - Shewanella psychrophila - 1 TMS

1.B.6.4.3  Porin of 198 aas and 1 N-terminal TMS.
Example: Porin of Pseudoalteromonas luteoviolacea
Protein: WP_023400916.1 - porin family protein - Pseudoalteromonas luteoviolacea - 1 TMS

1.B.6.4.4  Porin of 180 aas and 1 N-terminal TMS
Example: Porin of Vibrio caribbeanicus
Protein: WP_009601809.1 - porin family protein - Vibrio caribbeanicus - 3 TMS

1.B.6.4.5  Porin of 186 aas and 1 N-terminal TMS
Example: Porin of Litorilituus sp. RZ04
Protein: WP_140604720.1 - outer membrane beta-barrel protein - Litorilituus sp. RZ04

1.B.6.5.1  Outer membrane protein of 205 aas and 8 putative TMSs.
Example: OMP of Fibrobacter succinogens [Fibrobacteres]
Substrates: molecule
Protein: C9RIK4 - Putative uncharacterized protein - Fibrobacter succinogenes (strain ATCC 19169 / S85) - 1 TMS

1.B.6.5.2  Outer membrane protein of 197 aas and 8 putative TMSs.
Example: OMP of Fibrobacter succinogenes [Bibrobacteres]
Substrates: molecule
Protein: D9S5X0 - Putative uncharacterized protein - Fibrobacter succinogenes (strain ATCC 19169 / S85) - 2 TMS

1.B.6.5.3  Outer membrane protein of 534 aas and 6 - 22 beta strands.
Example: OMP of Turneriella parva [Spirochaetes]
Substrates: molecule
Protein: I4B0V2 - Uncharacterized protein - Turneriella parva (strain ATCC BAA-1111 / DSM 21527 / NCTC 11395 / H)

1.B.6.5.4  Outer membrane protein of 211 aas and 8 beta strands.
Example: OMP of Myxococcus xanthus [Proteobacteria]
Substrates: molecule
Protein: Q1DDT8 - Putative uncharacterized protein - Myxococcus xanthus (strain DK 1622) - 1 TMS

1.B.6.5.5  Outer membrane protein of 201 aas and 9 putative beta strands.
Example: OMP of Vibrio tubiashii [Proteobacteria]
Substrates: molecule
Protein: F9T402 - Uncharacterized protein - Vibrio tubiashii ATCC 19109 - 1 TMS

1.B.6.5.6  Outer membrane protein, OmpA of 196 aas and 8 putative TMSs
Example: OmpA of Aliivibrio salmonicida [Proteobacteria]
Substrates: molecule
Protein: B6EJP3 - Outer membrane protein A - Aliivibrio salmonicida (strain LFI1238) - 1 TMS

1.B.6.6.1  Outer membrane protein of 201 aas and 8 putative β-TMSs.
Example: OMP of Cyclobacterium marinum [Bacteroidetes]
Substrates: molecule
Protein: G0J311 - Uncharacterized protein - Cyclobacterium marinum (strain ATCC 25205 / DSM 745) - 1 TMS

1.B.6.6.2  Outer membrane protein of 224 aas and 8 TMSs
Example: OMP of Dyadobacter fermentans [Bacteroidetes]
Substrates: molecule
Protein: C6W6N6 - Putative uncharacterized protein - Dyadobacter fermentans (strain ATCC 700827 / DSM 18053 / NS114) - 1 TMS

1.B.6.6.3  Outer membrane protein of 204 aas and 8 TMSs
Example: OMP of Solitalea canadensis [Bacteroidetes]
Substrates: molecule
Protein: H8KQ49 - Uncharacterized protein - Solitalea canadensis (strain ATCC 29591 / DSM 3403 / NBRC 15130 / NCIMB 12057 / USAM 9D) - 3 TMS

1.B.6.6.4  Outer membrane protein of 221 aas and 8 TMSs
Example: OMP of Psychroflexus torquis [Bacteroidetes]
Substrates: molecule
Protein: K4IJN6 - Uncharacterized protein - Psychroflexus torquis (strain ATCC 700755 / ACAM 623)

1.B.6.6.5  Outer membrane protein of 222 aas
Example: OMP of Echinicola vietnamensis [Bacteroidetes]
Substrates: molecule
Protein: L0G2P2 - Uncharacterized protein - Echinicola vietnamensis (strain DSM 17526 / LMG 23754 / KMM 6221) - 1 TMS

1.B.6.6.6  Outer membrane protein of 199 aas
Example: OMP of Chitinophaga pinensis [Bacteroidetes]
Substrates: molecule
Protein: C7PU69 - Uncharacterized protein - Chitinophaga pinensis (strain ATCC 43595 / DSM 2588 / NCIB 11800 / UQM 2034) - 1 TMS

1.B.6.6.7  Porin of 193 aas and 8 beta strands
Example: Porin of Flavobacterium johnsoniae [Bacteroidetes]
Substrates: molecule
Protein: O30487 - Putative uncharacterized protein - Flavobacterium johnsoniae - 1 TMS

1.B.6.6.8  Porin of 180 aas and 8 beta strands
Example: Porin of Candidatus Nitrospira defluvii [Nitrospirae]
Substrates: molecule
Protein: D8PAJ2 - Putative uncharacterized protein - Candidatus Nitrospira defluvii - 3 TMS

1.B.6.6.9  Porin of 207 aas and 8 beta strands
Example: Porin of Myxococcus xanthus [Proteobacteria]
Substrates: molecule
Protein: Q1CVR0 - Putative uncharacterized protein - Myxococcus xanthus (strain DK 1622) - 3 TMS

1.B.6.6.10  Putative porin of 157 aas and 8 beta strands
Example: Putative porin of Paludibacter propionicigenes [Bacteroidetes]
Substrates: molecule
Protein: E4T7X1 - Putative uncharacterized protein - Paludibacter propionicigenes (strain DSM 17365 / JCM 13257 / WB4)

1.B.6.6.11  Uncharacterized protein of 208 aas.
Example: UP of Pedobacter saltans [Bacteroidetes]
Protein: F0S6A8 - Uncharacterized protein - Pedobacter saltans (strain ATCC 51119 / DSM 12145 / JCM 21818 / LMG 10337 / NBRC 100064 / NCIMB 13643) - 1 TMS

1.B.6.6.12  Putative porin of 192 aas
Example: Putative porin of Capnocytophaga sputigena [Bacteroidetes]
Substrates: molecule
Protein: E2N624 - Uncharacterized protein - Capnocytophaga sputigena ATCC 33612 - 3 TMS

1.B.6.7.1  Outer membrane protein of 257 aas and 8 beta strands
Example: OMP of Bacteroides fragilis [Bacteroidetes]
Substrates: molecule
Protein: Q64QZ2 - Uncharacterized protein - Bacteroides fragilis (strain YCH46)

1.B.6.7.2  Porin of 275 aas and 1 N-terminal TMS
Example: Porin of Bacteroides xylanisolvens
Protein: CBK66532.1 - hypothetical protein BXY_13970 - Bacteroides xylanisolvens XB1A

1.B.6.7.3  DUF4421 domain-containing protein of 334 aas and 1 N-terminal TM
Example: Putative porin of Flavobacterium rivuli
Protein: WP_020211919.1 - DUF4421 domain-containing protein - Flavobacterium rivuli - 1 TMS

1.B.6.8.1  Porin of 224 aas and 8 beta strands, TtoA (Estrada Mallarino et al. 2015). The crystal structure is known (3DZM) (Nesper et al. 2008). The 2.8 Å structure reveals a transmembrane 8 stranded β-barrel, an extracellular cation-binding region and an external 5-β stranded sheet (Brosig et al. 2009).
Example: Porin of Thermus thermophilus [Thermus/Deinococcus]
Substrates: molecule
Protein: Q72JD8 - Hypothetical conserved protein - Thermus thermophilus (strain HB27 / ATCC BAA-163 / DSM 7039) - 1 TMS
Structures: 3DZM

1.B.6.8.2  Putative porin of 222 aas.
Example: Putative porin of Deinococcus geothermalis [Thermus/Deinococcus]
Substrates: molecule
Protein: Q1J0G4 - Uncharacterized protein - Deinococcus geothermalis (strain DSM 11300) - 3 TMS

1.B.6.8.3  Putative porin of 227 aas and 1 N-terminal TMS
Example: Porin of Ignavibacterium album
Protein: WP_014561897.1 - hypothetical protein - Ignavibacterium album - 1 TMS

1.B.6.9.1  Uncharacterized protein of 186 aas.
Example: UP of Ignavibacterium album [Ignavibacteriae]
Protein: I0AG38 - Uncharacterized protein - Ignavibacterium album (strain DSM 19864 / JCM 16511 / NBRC 101810 / Mat9-16) - 1 TMS

1.B.6.9.2  Uncharacterized putative porin protein of 189 aas.
Example: UP of Owenweeksia hongkongensis [Bacteroidetes]
Substrates: molecule
Protein: G8R8Z7 - Uncharacterized protein - Owenweeksia hongkongensis (strain DSM 17368 / JCM 12287 / NRRL B-23963) - 1 TMS

1.B.6.9.3  Uncharacterized putative porin of 205 aas
Example: Putative porin of Owenweeksia hongkongensis [Bacteroidetes]
Substrates: molecule
Protein: G8R543 - OmpW family - Owenweeksia hongkongensis (strain DSM 17368 / JCM 12287 / NRRL B-23963) - 1 TMS

1.B.6.9.4  Uncharacterized protein of 167 aas
Example: UP of Elizabethkingia anophelis [Bacteroidetes]
Protein: L8K070 - Uncharacterized protein - Elizabethkingia anophelis R26 - 1 TMS

1.B.6.9.5  
Protein: OIQ24628.1

1.B.6.10.1  Putative OmpW homologue of 219 aas (Giacani et al. 2015).
Example: Putative OmpW homologue of Treponema pallidum [Spirochaetes]
Protein: TP_0733 (O83715) - Uncharacterized protein TP_0733 - Treponema pallidum (strain DSM 117211 / Nichols)

1.B.6.10.2  Putative OmpW homologue of 291 aas (Giacani et al. 2015).
Example: Putative OmpW homologue of Treponema pallidum [Spirochaetes]
Protein: TP_0126 (O83163) - Uncharacterized protein TP_0126 - Treponema pallidum (strain DSM 117211 / Nichols) - 3 TMS - Cell membrane / Multi-pass membrane protein

1.B.6.10.3  Putative OmpW porin of 211 aas and 8 β-strands
Example: Putative OmpW homologue of Treponema azotonutricium [Spirochaetes]
Protein: F5YDH8 - Uncharacterized protein - Treponema azotonutricium (strain ATCC BAA-888 / DSM 13862 / ZAS-9) - 3 TMS

1.B.6.10.4  Putative OmpW homologue of 206 aas and 8 β-strands.
Example: Putative OmpW homologue of Spirochaeta africana [Spirochaetes]
Protein: H9UJI5 - Uncharacterized protein - Spirochaeta africana (strain ATCC 700263 / DSM 8902 / Z-7692) - 3 TMS

1.B.6.10.5  Putative OmpW homologue of 211 aas
Example: OmpW homologue of Borrelia hermsii [Spirochaetes]
Protein: B2S1L5 - Uncharacterized protein - Borrelia hermsii (strain HS1 / DAH) - 3 TMS

1.B.6.10.6  Uncharacterized protein of 196 aas.
Example: UP of Sphaerochaeta pleomorpha [Spirochaetes]
Protein: G8QVJ4 - Uncharacterized protein - Sphaerochaeta pleomorpha (strain ATCC BAA-1885 / DSM 22778 / Grapes) - 3 TMS

1.B.6.10.7  Uncharacterized protein of 205 aas.
Example: UP of Treponema denticola [Spirochaetes]
Protein: E9S1B6 - Uncharacterized protein - Treponema denticola F0402 - 4 TMS

1.B.6.11.1  Putative porin of 357 aas and 1 N-terminal TMS
Example: Porin of Candidatus Methanoperedenaceae archaeon
Protein: WP_116482901.1 - hypothetical protein - Candidatus Methanoperedenaceae archaeon

1.B.6.11.2  Uncharacterized protein of 407 aas
Example: UP of Stentor coeruleus
Protein: OMJ75450.1 - hypothetical protein SteCoe_25419 - Stentor coeruleus

1.B.6.12.1  A major outer membrane protein of 298 aas and 1 N-terminal TMS, from Methylacidiphilum fumariolicum SolV (Liu et al. 2023). This porin has a β-barrel structure consisting of ten antiparallel β-sheets and with a small amphipathic N-terminal α-helix in the periplasm. Because M. fumariolicum SolV, lives in a geothermal environment with low pH and high temperatures, this protein may act as barrier to resist the extreme conditions found in its natural environment (Liu et al. 2023).
Example: Major OM Porin, WP_009059494, of Methylacidiphilum fumariolicum SolV
Protein: WP_009059494.1 - hypothetical protein - Candidatus Methylacidiphilum fumarolicum - 3 TMS

1.B.6.12.2  Uncharacterized opacity protein or related surface antigen of 278 aas and 1 N-terminal TMS. This protein is also distantly related to members of TC family 1.B.49.
Example: UP of a Bradyrhizobium sp. S23321 [Gemmataceae bacterium]
Substrates: molecule
Protein: VIP06065.1 - opacity protein or related surface antigen : Uncharacterized protein OS=Bradyrhizobium sp. S23321 GN=S23_65470 PE=4 SV=1: OMP_b-brl - Gemmataceae bacterium

1.B.6.12.3  Outer membrane beta-barrel protein of 306 aas and 1 N-terminal TMS. This protein resembles members of TC family 1.B.49. a member of theOMPP1 Superfamily.
Example: OMP of Candidatus Methylacidithermus pantelleriae
Substrates: molecule
Protein: WP_174582294.1 - outer membrane beta-barrel protein - Candidatus Methylacidithermus pantelleriae - 3 TMS

1.B.6.13.1  Putative lipoprotein, YiaD, of 219 aas with 3 N-terminal TMSs and a C-terminla OmpA peptidoglycan binding domain. When expressed in a multicopy plasmid, its expression supressed the phenotype of a bamD ts mutant (Tachikawa and Kato 2011).
Example: YiaD of E. coli
Protein: yiaD (P37665) - Probable lipoprotein YiaD - Escherichia coli (strain K12) - 3 TMS - Cell inner membrane / Multi-pass membrane protein
Structures: 2K1S, 2N48

1.B.6.13.2  Uncharacterized protein of 212 aas and at least one N-terminal TMS, possibly plus 2 additional near N-terminal TMSs as well as a C-terminal OmpA peptidoglycan binding domain.
Example: UP of Fusobacterium periodonticum
Protein: K1GHE1 - Uncharacterized protein - Fusobacterium periodonticum D10 - 3 TMS

1.B.6.13.3  Uncharacterized protein of 226 aas with 3 N-terminal TMSs and a C-terminal OmpA domain.
Example: UP of Prevotella ruminicola
Protein: D5ERW9 - OmpA family protein - Prevotella ruminicola (strain ATCC 19189 / JCM 8958 / 23) - 2 TMS

1.B.6.13.4  Putative uncharacterized porin of 368 aas
Example: UP of Bdellovibrio bacteriovorus
Protein: BD_RS04070 (Q6MPH1) - Outer membrane protein - Bdellovibrio bacteriovorus (strain ATCC 15356 / DSM 50701 / NCIB 9529 / HD100)

1.B.6.13.5  ArfA, a member of the OmpA family. It is of 471 aas with 3 N-terminal TMSs. It affects cell stiffness, cell shape and virulence (Scribano et al. 2024).
Example: ArfA of Acinetobacter baumannii
Substrates: molecule
Protein: AXQ89718.1 - Peptidoglycan-binding protein ArfA - Acinetobacter baumannii WM99c - 2 TMS

1.B.6.13.6  OmpA family protein of 191 aas with 1 N-terminal TMS (Hölzer et al. 2025). This protein shows sequence similarity with Pal (TC#2.C.1.2.5; e-25) followed by 1.B.6.13.2 (e-16) and 9.B.153.3.3 (e-15).
Example: OmpA family homolog of Chlamydiifrater phoenicopteri.
Substrates: molecule
Protein: WP_213358229.1 - OmpA family protein - Chlamydiifrater phoenicopteri - 1 TMS

1.B.6.14.1  
Substrates: molecule